ADLB
Homo sapiens, PhosphoSitePlus disease-associated sites

Proteins with decreased modification (1):
- YWHAQ (tyrosine 3-monooxygenase/tryptophan 5-monooxygenase activation protein theta): S232-p decreased (Triton X-100 insoluble fraction; associated with clinical and pathological severity); PMID 28695147
